Ortholog: hercynine sulfurtransferase
KEGG ortholog K28982
Symbol: eanB
EC: 2.8.1.-

Reactions catalysed:
  Hercynine + [Protein]-S-sulfanyl-L-cysteine <=> Ergothioneine + [Protein]-L-cysteine (R13641)

Pathways:
  Histidine metabolism (map00340)
  Metabolic pathways (map01100)
  Biosynthesis of secondary metabolites (map01110)

Modules:
  Ergothioneine anaerobic biosynthesis, histidine => ergothioneine (M01063)

Cross-references:
  COG: COG2897 COG0607

References:
  Burn R et al. Anaerobic Origin of Ergothioneine. Angew Chem Int Ed Engl 56:12508-12511 (2017) PMID:28786519
